Ligand: NXNL1
Organism: Homo sapiens
Protein name: Nucleoredoxin-like protein 1

Receptors in cell-cell communication lists:
1. BSG (Basigin): listed by ConnectomeDB2025; inferred from the human pair; PMID 25957687
2. BSG+SLC16A1: listed by CellPhoneDB v5; ligand-receptor; PMID 25957687